Star (MGI:MGI:102760)
GO-CAM causal activity model. Organism: Mus musculus.

Annotated activities:
- Star has cholesterol binding [PMID 12011452]
- Star acts causally upstream of or within lipid metabolic process (occurs in testis; occurs in Leydig cell) [PMID 9326645]
- Star acts causally upstream of or within lipid metabolic process (occurs in testis; occurs in steroid hormone secreting cell) [PMID 9326645]
- Star acts causally upstream of or within glucocorticoid metabolic process (occurs in testis; occurs in Leydig cell) [PMID 9326645]
- Star acts causally upstream of or within lipid metabolic process (occurs in steroid hormone secreting cell; occurs in adrenal cortex) [PMID 9326645]
- Star acts causally upstream of or within regulation of steroid biosynthetic process [PMID 7961770]
- Star acts causally upstream of or within glucocorticoid metabolic process (occurs in adrenal cortex; occurs in steroid hormone secreting cell) [PMID 9326645]
- Star acts causally upstream of or within glucocorticoid metabolic process (occurs in steroid hormone secreting cell; occurs in testis) [PMID 9326645]
Other statements:
- Star (located in mitochondrion (part of brain)) [PMID 14651853]
- Star (located in mitochondrion (part of liver)) [PMID 14651853]
- Star (located in mitochondrion (part of metanephros)) [PMID 14651853]
- Star (located in mitochondrion) [PMID 7961770]